Regulation of stress response-mediating neurons in the hypothalamus enabled by gal Drer
GO-CAM causal activity model. Organism: Danio rerio.

Activities:
1. activity of gal [mutant phenotype: PMID 35219430]
   is causally upstream of or within response to salt stress [mutant phenotype: PMID 35219430]

Gene products: gal